Relations of Homo sapiens UGT1A10 in KEGG, through Pathway Commons
The pairs below are inferred automatically from reactions and complexes. Any citations are for those, not for the pair itself.

UGT1A10 catalyses a step that follows the step catalysed by ENTPD3; EXTL3; GBGT1; GCNT3; GCNT4; PLOD3; PNPT1.
UGT1A10 catalyses a step that precedes the step catalysed by AK3; ENTPD3; ENTPD5; EXTL3; GBGT1; GCNT3; GCNT4; PLOD3; PNPT1.